MNXR130171: hydroxyacylglutathione hydrolase

Reaction: propanoate (MNXM1094052) + glutathione (MNXM490899) = S-Propionylglutathione (MNXM169079) + H2O (WATER)
Not balanced or not checked.
Compounds:
- propanoate (MNXM1094052; chebi:17272), C3H5O2, charge -1, SMILES CCC(=O)[O-]
- glutathione (MNXM490899; chebi:57925), C10H16N3O6S, charge -1, SMILES [NH3+][C@@H](CCC(=O)N[C@@H](CS)C(=O)NCC(=O)[O-])C(=O)[O-]
- S-Propionylglutathione (MNXM169079; sabiorkM:26100)
- H2O (WATER; mnx:WATER), H2O, charge 0, SMILES [H]O[H]
EC numbers: 3.1.2.6 (hydroxyacylglutathione hydrolase)

The same reaction in each source database:
- SABIO-RK 10941: H2O + S-Propionylglutathione = Reduced glutathione + Propanoate
